# heterogeneous nuclear rnp K-like protein
KEGG ortholog K18738
Symbol: HEK

Functional classification:
KEGG Orthology (KO) > Brite Hierarchies > Protein families: genetic information processing > Messenger RNA biogenesis
Messenger RNA biogenesis > Eukaryotic type > mRNA surveillance and transport factors > Factors involved in mRNA localization > Cargo complex

Genes in model organisms:
Saccharomyces cerevisiae (budding yeast): HEK2, PBP2
Schizosaccharomyces pombe (fission yeast): rnc1

References:
Paquin N et al. Local activation of yeast ASH1 mRNA translation through phosphorylation of Khd1p by the casein kinase Yck1p. Mol Cell 26:795-809 (2007) doi:10.1016/j.molcel.2007.05.016
